Organism: Rattus norvegicus
Source: PhosphoSitePlus regulatory sites

Modified sites with a known effect (2):
- Y54 phosphorylation: YLKERRVyVTLTCAF | domain Arrestin_N | function: molecular association, regulation; receptor internalization, altered | protein binding: AP3M1 (disrupted) | note: decreases beta 2 adrenergic receptor internalization | PMID 17456469
- S412 phosphorylation: EEDDGTGsPHLNNR_ | function: intracellular localization | note: Cytoplasmic beta-arrestin 1 is constitutively phosphorylated. It is recruited to the plasma membrane by agonist binding to receptor where is rapidly dephosphorylated. Dephosphorylation is required for clathrin binding and receptor endocytosis. | PMID 9388255

Protein: Arrb1 (arrestin, beta 1)
Protein type: Adaptor/scaffold
UniProt: P29066
